Pyruvate metabolism

Organism: Babesia bovis T2Bo
Source: Library of Apicomplexan Metabolic Pathways (LAMP)

The Piroplasma pathway of Pyruvate metabolism differs from the pathway of Plasmodium falciparum and Toxoplasma gondii in many aspects. The main difference between Piroplasma and Toxoplasma is the absence of the pyruvate dehydrogenase complex. The pathway of pyruvate metabolism in Apicomplexa has five separate components.
- Pyruvate oxidation into acetyl-CoA – In Plasmodium and Toxoplasma, pyruvate oxidation is catalysed by the pyruvate dehydrogenase complex of apicoplast. This oxidation is catalysed by the pyruvate:NADP(+) oxidoreductase in Cryptosporidia. The genes coding for both the enzymes are absent in Theileria and Babesia suggesting the absence of this capability.
- Anaplerotic (filling up) reactions – As the intermediates of citrate cycle are used up in biosynthetic reactions, oxaloacetate will be used up and need to be replenished. The enzymes PEP carboxykinase (both Toxoplasma and Plasmodium), PEP carboxylase (Plasmodium and Cryptosporidia) and pyruvate carboxylase (Toxoplasma) catalyse synthesis of oxaloacetate. Of these, the first two do not require energy source as they break energy rich phosphoenolpyruvate, whereas last enzyme require energy in the form of ATP. PEP carboxykinase and PEP carboxylase are present in the genome of Babesia bovis, whereas PEP carboxylase is missing in the genomes of Theileria parva and Theileria annulata. The study by Kiama et al demonstrated the presence of activities of PEP carboxykinase and pyruvate carboxylase in T. parva schizont. They also observed 11-fold higher activity of pyruvate carboxylase than PEP carboxykinase [1]. The gene for pyruvate carboxylase is missing in the gene models of all three Piroplasma species. The oxaloacetate synthesised can be converted to malate with the action of malate dehydrogenase. Malate dehydrogenase is present in Plasmodium, Toxoplasma, Neospora, Cryptosporidium, Theileria and Babesia species.
- Acetyl-CoA synthase and acetyltransferases - Acetyl-CoA synthase, acetate-CoA ligase, acetoacetyl-CoA reductase and peptide alpha-N-acetyltransferase are the other enzymes of this pathway present in apicomplexan species. The enzyme acetyl-CoA C-acetyltransferase is present in Babesia bovis, but missing in the gene models of Theileria species.
- Fermentation reactions – The genes coding for the enzymes pyruvate decarboxylase, bifunctional aldehyde/alcohol dehydrogenase and alcohol dehydrogenase are present in Cryptosporidia genomes and absent in other apicomplexan genomes including those of Piroplasma species.
- Alanine synthesis – The enzymes alanine dehydrogenase and alanine transaminase which catalyse alanine biosynthesis from pyruvate are present in Toxoplasma gondii and Neospora caninum. This metabolic capability is absent in Plasmodium and Cryptosporidium species. Kiama et al demonstrated relatively high activity of alanine transaminase in T. parva schizont [1]. The presence of the activity of an enzyme transaminating pyruvate to alanine was also observed in Babesia rodhaini [2]. However, the gene for alanine transaminase is missing in the gene models of Piroplasma species and not added to the pathway here.

Sources and fates of metabolites:
- substrate Phosphoenolpyruvate, from Glycolysis
- product Malate, used in Host
- substrate L-Glutamate, from Glutamate metabolism
- product Aspartate, used in Glutamate metabolism
- substrate CoA, from CoA biosynthesis
- product 2-oxoglutarate, used in Tricarboxylic acid (TCA) cycle, Glutamate metabolism
- substrate Acetyl-CoA, from Tricarboxylic acid (TCA) cycle
- product Acetyl-CoA, used in Tricarboxylic acid (TCA) cycle

Enzymes:
- Acetoacetyl-CoA reductase; EC Number: 1.1.1.36; Gene id: BBOV_III007020
- Peptide alpha-N-acetyltransferase; EC Number: 2.3.1.88; Gene id: BBOV_II004010
- Peptide alpha-N-acetyltransferase; EC Number: 2.3.1.88; Gene id: BBOV_III007230
- Acetyl-CoA C-acetyltransferase; EC Number: 2.3.1.9; Gene id: BBOV_I002980
- Aspartate transaminase; EC Number: 2.6.1.1; Gene id: BBOV_III010960
- Pyruvate kinase; EC Number: 2.7.1.40; Gene id: BBOV_III010130
- Phosphoenolpyruvate carboxylase; EC Number: 4.1.1.31; Gene id: BBOV_II002090
- PEP carboxykinase; EC Number: 4.1.1.49; Gene id: BBOV_I003550
- Carbonic anhydrase; EC Number: 4.2.1.1; Gene id: BBOV_III005360
- Acetate-CoA ligase/Acetyl-CoA synthetase; EC Number: 6.2.1.1; 6.2.1.13; Gene id: BBOV_II003630
- PEP/Pi translocator; EC Number: none; Gene id: BBOV_IV009970
